MNXR162336: reaction in the MetaNetX namespace

Reaction: Des-isoproylpropionic-acid-fluvastatin-CoA [side 1] = Des-isoproylpropionic-acid-fluvastatin-CoA [side 2]
Mass and charge balanced. Transport between compartments.

The same reaction in each source database:
- BiGG PROFVSCOAitx: Des-isoproylpropionic-acid-fluvastatin-CoA [cytosol] = Des-isoproylpropionic-acid-fluvastatin-CoA [peroxisome]
